Type: protein
Organism: Homo sapiens

Curated causal relations that act on it:
1. CREB1 (Cyclic AMP-responsive element-binding protein 1) increases the expression of [this protein] by transcriptional regulation (indirect).
  Evidence (PMID 15130492; Mus musculus, C2C12 cell): MyoD, CREB, and NFAT Mediate the Transcriptional Activation of the [this protein] Promoter Induced by TSA
2. GDNF (Glial cell line-derived neurotrophic factor) increases the expression of [this protein] by transcriptional regulation (indirect).
  Evidence (PMID 15212950; Rattus norvegicus, neural stem cell): We characterize the network of 43 genes induced by GDNF overproduction of neuronal progenitor cells (ST14A), which mainly regulate migration and differentiation of neuronal progenitor cells.Laminin, Mpl3, Alcam, Bin1, Id1, Id2, Id3, neuregulin1, the ephrinB2-receptor, neuritin, focal adhesion kinase (FAK), Tc10, Pdpk1, clusterin, GTP-cyclooxygenase1, and [this protein] are genes up-regulated by GDNF overexpression.
3. LEF1 (Lymphoid enhancer-binding factor 1) increases the expression of [this protein] by transcriptional regulation.
  Evidence (PMID 24344199; Mus musculus, C2C12 cell): We further demonstrate that [this protein] is a direct target of the WNT/β-catenin pathway. Activation and inactivation of β-catenin induced and inhibited [this protein] expression, respectively, in both C2C12 cells and mouse embryos. Specific TCF/LEF1 binding sites within the promoter and intron 1 region of the [this protein] gene were required for RSPO2 and WNT/β-catenin-induced [this protein] expression.
4. MYOD1 (Myoblast determination protein 1) increases the expression of [this protein] by transcriptional regulation (indirect).
  Evidence (PMID 15130492; Mus musculus, C2C12 cell): MyoD, CREB, and NFAT Mediate the Transcriptional Activation of the [this protein] Promoter Induced by TSA
5. NFATC2 (Nuclear factor of activated T-cells, cytoplasmic 2) increases the expression of [this protein] by transcriptional regulation.
  Evidence (PMID 15130492; Mus musculus): MyoD, CREB, and NFAT Mediate the Transcriptional Activation of the [this protein] Promoter Induced by TSA

Regulated entity: FST
Identifier: P19883
Protein name: Follistatin